Cntnap4 (MGI:MGI:2183572)
Organism: Mus musculus
Type: Gene Ontology causal activity model

Annotated activities:
- Cntnap4 has PDZ domain binding [PMID 25279559]
- Cntnap4 acts causally upstream of or within neural precursor cell proliferation [PMID 25279559]
- Cntnap4 acts causally upstream of or within neuron differentiation (occurs in neural progenitor cell) [PMID 25279559]
- Cntnap4 has protein binding; input Cask [PMID 12093160]
- Cntnap4 has protein binding; input Lnx2 [PMID 25279559]
Other statements:
- Cntnap4 (located in dendrite) [PMID 12093160]
- Cntnap4 (located in plasma membrane) [PMID 25279559]